MNXR202937: reaction in the MetaNetX namespace

Reaction: O-phospho-L-serine + a 1,2-diacyl-sn-glycerol + H(+) = a 1,2-diacyl-sn-glycero-3-phospho-L-serine + H2O
Mass and charge balanced.

The same reaction in each source database:
- Rhea 78963: a 1,2-diacyl-sn-glycero-3-phospho-L-serine + H2O = O-phospho-L-serine + a 1,2-diacyl-sn-glycerol + H(+)
